HS2ST1 (Homo sapiens): relations recorded in Recon X
Pathway Commons derived these pairs by rule from the database's reactions. Any PMIDs belong to those reactions, and may not test the pair.

HS2ST1 catalyses a step that follows the step catalysed by GLCE [PMID 9455484, 10187838, 10677367, 11274177, 11279150, 12512855 and 1 more]; SLC35B2 [PMID 8619989, 9455484, 10187838, 10677367, 12512855, 12716889 and 2 more].
HS2ST1 catalyses a step that precedes the step catalysed by HS6ST1 [PMID 9455484, 9535912, 10187838, 10677367, 12492399, 12512855 and 1 more]; HS6ST2 [PMID 9455484, 9535912, 10187838, 10677367, 12492399, 12512855 and 1 more]; HS6ST3 [PMID 9455484, 9535912, 10187838, 10677367, 12492399, 12512855 and 1 more].
HS2ST1 controls consumption of 3'-phosphonato-5'-adenylyl sulfate(4-) [PMID 9455484, 10187838, 10677367, 12512855, 20554947].
HS2ST1 controls production of adenosine 3',5'-bismonophosphate(4-) [PMID 9455484, 10187838, 10677367, 12512855, 20554947].